Pathway: enterobacterial common antigen biosynthesis
Organism: Escherichia fergusonii (strain ATCC 35469 / DSM 13698 / CCUG 18766 / IAM 14443 / JCM 21226 / LMG 7866 / NBRC 102419 / NCTC 12128 / CDC 0568-73)

Class: Bacterial outer membrane biogenesis

Member: TDP-N-acetylfucosamine:lipid II N-acetylfucosaminyltransferase, gene wecF (EFER_3711), UniProt B7LU63, EC 2.4.1.325
  beta-D-ManNAcA-(1->4)-alpha-D-GlcNAc-di-trans,octa-cis-undecaprenyl diphosphate + dTDP-4-acetamido-4,6-dideoxy-alpha-D-galactose = alpha-D-FucNAc4-(1->4)-beta-D-ManNAcA-(1->4)-D-GlcNAc-undecaprenyl diphosphate + dTDP + H(+) [RHEA:28759]
  Location: Cell inner membrane; Peripheral membrane protein
  Function: Catalyzes the synthesis of Und-PP-GlcNAc-ManNAcA-Fuc4NAc (Lipid III), the third lipid-linked intermediate involved in ECA synthesis.
  Evidence for the pathway: by sequence model
Member: UDP-N-acetyl-D-mannosaminuronic acid transferase, gene wecG (EFER_3709), UniProt B7LU61, EC 2.4.1.180
  UDP-N-acetyl-alpha-D-mannosaminouronate + N-acetyl-alpha-D-glucosaminyl-di-trans,octa-cis-undecaprenyl diphosphate = beta-D-ManNAcA-(1->4)-alpha-D-GlcNAc-di-trans,octa-cis-undecaprenyl diphosphate + UDP + H(+) [RHEA:28366]
  Evidence for the pathway: by sequence model
Member: Probable ECA polymerase, gene wzyE (EFER_3710), UniProt B7LU62
  Location: Cell inner membrane; Multi-pass membrane protein
  Function: Probably involved in the polymerization of enterobacterial common antigen (ECA) trisaccharide repeat units.
  Evidence for the pathway: by sequence model
